Pathway figure: Microbial Strategies for Survival in the Glass Sponge Vazella pourtalesii
Paper: PMC7426153
Automatic matches of the figure's words to Homo sapiens gene names (unchecked): ASPH, FES, GIP, FAP, CIT, 100187907, ACD
